Organism: Saccharomyces cerevisiae S288C
Assembly: Heterodimer

Components:
- GSP1 (GTP-binding nuclear protein GSP1/CNR1, UniProt P32835), 1 copy
- MOG1 (Nuclear import protein MOG1, UniProt P47123), 1 copy

EC: 3.6.5
Rhea reactions: RHEA:19669
Evidence: biological system reconstruction evidence based on inference from background scientific knowledge used in manual assertion (ECO:0005547)
References: PMID 9860978, PMID 11509570, PMID 10860733

Complex: GSP1-MOG1, nuclear-protein import complex
Complex Portal accession: CPX-26760
Also called: RanGTPase complex; Nuclear import protein complex

Nuclear-protein import complex. MOG1 binds GTP-loaded GSP1, altering its nucleotide-binding properties thereby controlling the direction of nuclear protein import and export. The directionality of transport is based on nuclear GSP1 being primarily GTP-bound and cytoplasmic GSP1 mainly GDP-bound. Disruption of MOG1 results in temperature-sensitive growth defects and signal-mediated protein import.

Properties: MOG1 binding remodels the switch regions of GSP1, destabilizing the nucleotide-binding site; destabilization of the nucleotide-binding site increases nucleotide dissociation from GSP1, preventing kinetic trapping and enabling efficient progression of the Ran GTPase cycle required for nuclear transport.

Gene Ontology: nucleus (GO:0005634); GTPase activity (GO:0003924); regulation of nucleocytoplasmic transport (GO:0046822); GTP binding (GO:0005525); GTPase complex (GO:1905360)